A general map of core metabolism
The Autotrophic Core: An Ancient Network of 404 Reactions Converts H2, CO2, and NH3 into Amino Acids, Bases, and Cofactors. Jessica L. E. Wimmer, et al. Microorganisms. 2021 Feb;9(2):458. PMC7926472, F1

(a) A general map of core metabolism. The arrows in the map do not cover every atom in every cofactor, amino acid, or base, showing main mass contributions instead. A dot indicates that radical S-adenosyl methionine (SAM) enzymes are involved in the biosynthetic pathway leading to the product. [S] indicates that sulfur is incorporated in the biosynthetic pathway. (b) Cofactors indicated by a star are required in the pathway from H2 and CO2 to pyruvate in either acetogens or methanogens or both. (c) The composition of cells in terms of its main components and elemental contributions to dry weight (from []).

Possible Homo sapiens genes, matched automatically to the figure's text: MT-TA, FES, C2
